Enzyme: 2,3-diaminopropionate N-oxalyltransferase
EC 2.3.1.58
Class: Transferases > Acyltransferases > Transferring groups other than aminoacyl groups
Systematic name: oxalyl-CoA:L-2,3-diaminopropanoate N3-oxalyltransferase
Also called: oxalyldiaminopropionate synthase; ODAP synthase; oxalyl-CoA:L-alpha,beta-diaminopropionic acid oxalyltransferase; oxalyldiaminopropionic synthase; oxalyl-CoA:L-2,3-diaminopropanoate 3-N-oxalyltransferase

Reaction:
* oxalyl-CoA + L-2,3-diaminopropanoate = CoA + N3-oxalyl-L-2,3-diaminopropanoate

Reactions in KEGG:
* Oxalyl-CoA + L-2,3-Diaminopropanoate <=> CoA + 3-(Carboxycarbonylamino)-L-alanine (R04211)

Substrates:
* oxalyl-CoA; L-2,3-diaminopropanoate

Products:
* CoA; N3-oxalyl-L-2,3-diaminopropanoate

History:
* EC 2.3.1.58 created 1976

References:
* Malathi K et al. Biosynthesis of beta-N-oxalyl-L-alpha,beta-diaminopropionic acid, the Lathyrus sativus neurotoxin. Phytochemistry 9:1603-1610 (1970)
